# Dowling-Degos disease
KEGG disease H00944
Category: Skin disease

Dowling-Degos disease is a rare pigmented skin disorder caused by mutations in keratin 5 and protein O-fucosyltransferase 1. Small hyperpigmented macules appear in a clustered or reticulated pattern at flexural sites, such as the neck, axilla, and antecubital fossa. There may be comedo-like papules on the back and pitted scars on perioral or facial regions.

Genes:
- (DDD1) KRT5 (keratin 5)
- (DDD2) POFUT1 (protein O-fucosyltransferase 1)
- (DDD4) POGLUT1 (protein O-glucosyltransferase 1)

Pathways:
- Other types of O-glycan biosynthesis (hsa00514)

Classification:
- Human diseases in ICD-11 classification > 14 Diseases of the skin > Genetic and developmental disorders affecting the skin > EC23  Genetic disorders of skin pigmentation

Cross-references:
- ICD-11: EC23.0
- MeSH: C562924
- OMIM: 179850 615327 615696

References:
- Batycka-Baran A et al. Dowling-Degos disease: case report and review of the literature. Dermatology 220:254-8 (2010) doi:10.1159/000278349
- Zimmermann CC et al. Dowling-Degos disease: classic clinical and histopathological presentation. An Bras Dermatol 86:979-82 (2011) doi:10.1590/S0365-05962011000500016
- Horner ME et al. Dowling-Degos disease involving the vulva and back: case report and review of the literature. Dermatol Online J 17:1 (2011) doi:10.5070/D38xq4s916
- Betz RC et al. Loss-of-function mutations in the keratin 5 gene lead to Dowling-Degos disease. Am J Hum Genet 78:510-9 (2006) PMID:16465624 [KRT5]
- Li M et al. Mutations in POFUT1, encoding protein O-fucosyltransferase 1, cause generalized Dowling-Degos disease. Am J Hum Genet 92:895-903 (2013) PMID:23684010 [POFUT1]
- Basmanav FB et al. Mutations in POGLUT1, encoding protein O-glucosyltransferase 1, cause autosomal-dominant Dowling-Degos disease. Am J Hum Genet 94:135-43 (2014) PMID:24387993 [POGLUT1]
